One subsystem of Recon3D, a genome-scale metabolic model of Homo sapiens: 22 reactions and 20 genes.

1. Beta-N-acetylglucosaminylglycopeptide beta-1,4-galactosyltransferase, Golgi
   Core4 g + 2 UDPgalactose => 2 H+ + Keratan sulfate II biosynthesis, precursor 1 + 2 UDP  (golgi apparatus)
   Genes: B4GALT3 or B4GALT2 or B4GALT2 or B4GALT1 or B4GALT5
   MetaNetX MNXR99810

2. Beta-galactoside alpha-2,3-sialyltransferase
   CMP-N-acetylneuraminate + Keratan sulfate II biosynthesis, precursor 1 => CMP + H+ + Keratan sulfate II boisynthesis, precursor 2  (golgi apparatus)
   Genes: ST3GAL4 or ST3GAL1 or ST3GAL2 or ST3GAL1
   MetaNetX MNXR104125

3. N-acetyllactosaminide beta-1,3-N-acetylglucosaminyltransferase, Golgi apparatus
   Keratan sulfate II boisynthesis, precursor 2 + UDP-N-acetyl-D-glucosamine => H+ + Keratan sulfate II biosynthesis, precursor 3 + UDP  (golgi apparatus)
   Genes: B3GNT4 or B3GNT2 or B4GAT1 or QTGAL or B3GNT8 or B3GNT7 or B3GNT8 or B3GNT2 or B3GNT3
   MetaNetX MNXR95512

4. Beta-N-acetylglucosaminylglycopeptide beta-1,4-galactosyltransferase, Golgi
   Keratan sulfate II biosynthesis, precursor 3 + UDPgalactose => H+ + Keratan sulfate II biosynthesis, precursor 4 + UDP  (golgi apparatus)
   Genes: B4GALT5 or B4GALT2 or B4GALT3 or B4GALT2 or B4GALT1
   MetaNetX MNXR99811

5. N-acetyllactosaminide beta-1,3-N-acetylglucosaminyltransferase, Golgi apparatus
   Keratan sulfate II biosynthesis, precursor 4 + UDP-N-acetyl-D-glucosamine => H+ + Keratan sulfate II biosynthesis, precursor 5 + UDP  (golgi apparatus)
   Genes: B3GNT2 or B4GAT1 or B3GNT2 or B3GNT8 or B3GNT7 or B3GNT8 or QTGAL or B3GNT4 or B3GNT3
   MetaNetX MNXR95513

6. Galactose/N-acetylglucosamine 6-O-sulfotransferase, Golgi apparatus
   Keratan sulfate II biosynthesis, precursor 5 + 3'-Phosphoadenylyl sulfate => H+ + Keratan sulfate II biosynthesis, precursor 6 + Adenosine 3',5'-bisphosphate  (golgi apparatus)
   Genes: CHST5 or CHST2 or CHST5 or CHST4 or CHST6
   MetaNetX MNXR104190

7. Beta-N-acetylglucosaminylglycopeptide beta-1,4-galactosyltransferase, Golgi
   Keratan sulfate II biosynthesis, precursor 6 + UDPgalactose => H+ + Keratan sulfate II biosynthesis, precursor 7 + UDP  (golgi apparatus)
   Genes: B4GALT3 or B4GALT1 or B4GALT2 or B4GALT2 or B4GALT5
   MetaNetX MNXR99812

8. N-acetyllactosaminide beta-1,3-N-acetylglucosaminyltransferase, Golgi apparatus
   Keratan sulfate II biosynthesis, precursor 7 + UDP-N-acetyl-D-glucosamine => H+ + Keratan sulfate II biosynthesis, precursor 8 + UDP  (golgi apparatus)
   Genes: B3GNT2 or B4GAT1 or B3GNT2 or B3GNT8 or B3GNT7 or B3GNT8 or QTGAL or B3GNT4 or B3GNT3
   MetaNetX MNXR95514

9. Galactose/N-acetylglucosamine 6-O-sulfotransferase, Golgi apparatus
   Keratan sulfate II biosynthesis, precursor 8 + 3'-Phosphoadenylyl sulfate => H+ + Keratan sulfate II biosynthesis, precursor 9 + Adenosine 3',5'-bisphosphate  (golgi apparatus)
   Genes: CHST5 or CHST2 or CHST5 or CHST4 or CHST6
   MetaNetX MNXR104191

10. Beta-N-acetylglucosaminylglycopeptide beta-1,4-galactosyltransferase, Golgi
   Keratan sulfate II biosynthesis, precursor 9 + UDPgalactose => H+ + Keratan sulfate II biosynthesis, precursor 10 + UDP  (golgi apparatus)
   Genes: B4GALT3 or B4GALT1 or B4GALT2 or B4GALT2 or B4GALT5
   MetaNetX MNXR99813

11. Galactose/N-acetylglucosamine 6-O-sulfotransferase, Golgi apparatus
   Keratan sulfate II biosynthesis, precursor 10 + 3'-Phosphoadenylyl sulfate => H+ + Keratan sulfate II (core 4-linked) + Adenosine 3',5'-bisphosphate  (golgi apparatus)
   Genes: CHST1 or CHST3
   MetaNetX MNXR104192

12. Beta-galactoside alpha-2,3-sialyltransferase (core 2)
   CMP-N-acetylneuraminate + Core2 g => CMP + H+ + Keratan sulfate II biosynthesis, precursor 1  (golgi apparatus)
   Genes: ST3GAL4 or ST3GAL1 or ST3GAL2 or ST3GAL1
   MetaNetX MNXR104123

13. Beta-N-acetylglucosaminylglycopeptide beta-1,4-galactosyltransferase, Golgi
   Keratan sulfate II biosynthesis, precursor 1 + UDPgalactose => H+ + Keratan sulfate II biosynthesis, precursor 2 + UDP  (golgi apparatus)
   Genes: B4GALT3 or B4GALT1 or B4GALT2 or B4GALT2 or B4GALT5
   MetaNetX MNXR99814

14. N-acetyllactosaminide beta-1,3-N-acetylglucosaminyltransferase, Golgi apparatus
   Keratan sulfate II biosynthesis, precursor 2 + UDP-N-acetyl-D-glucosamine => H+ + Keratan sulfate II biosynthesis, precursor 3 + UDP  (golgi apparatus)
   Genes: B4GAT1 or B3GNT2 or B3GNT7 or B3GNT8 or B3GNT8 or QTGAL or B3GNT3 or B3GNT2 or B3GNT4
   MetaNetX MNXR95515

15. Beta-N-acetylglucosaminylglycopeptide beta-1,4-galactosyltransferase, Golgi
   Keratan sulfate II biosynthesis, precursor 3 + UDPgalactose => H+ + Keratan sulfate II biosynthesis, precursor 4 + UDP  (golgi apparatus)
   Genes: B4GALT3 or B4GALT1 or B4GALT2 or B4GALT2 or B4GALT5
   MetaNetX MNXR99815

16. N-acetyllactosaminide beta-1,3-N-acetylglucosaminyltransferase, Golgi apparatus
   Keratan sulfate II biosynthesis, precursor 4 + UDP-N-acetyl-D-glucosamine => H+ + Keratan sulfate II biosynthesis, precursor 5 + UDP  (golgi apparatus)
   Genes: B3GNT4 or B3GNT8 or B4GAT1 or QTGAL or B3GNT8 or B3GNT7 or B3GNT3 or B3GNT2 or B3GNT2
   MetaNetX MNXR95516

17. Galactose/N-acetylglucosamine 6-O-sulfotransferase, Golgi apparatus
   Keratan sulfate II biosynthesis, precursor 5 + 3'-Phosphoadenylyl sulfate => H+ + Keratan sulfate II biosynthesis, precursor 6 + Adenosine 3',5'-bisphosphate  (golgi apparatus)
   Genes: CHST5 or CHST2 or CHST5 or CHST4 or CHST6
   MetaNetX MNXR104194

18. Beta-N-acetylglucosaminylglycopeptide beta-1,4-galactosyltransferase, Golgi
   Keratan sulfate II biosynthesis, precursor 6 + UDPgalactose => H+ + Keratan sulfate II biosynthesis, precursor 7 + UDP  (golgi apparatus)
   Genes: B4GALT3 or B4GALT1 or B4GALT2 or B4GALT2 or B4GALT5
   MetaNetX MNXR99816

19. N-acetyllactosaminide beta-1,3-N-acetylglucosaminyltransferase, Golgi apparatus
   Keratan sulfate II biosynthesis, precursor 7 + UDP-N-acetyl-D-glucosamine => H+ + Keratan sulfate II biosynthesis, precursor 8 + UDP  (golgi apparatus)
   Genes: B3GNT3 or B4GAT1 or B3GNT8 or B3GNT2 or B3GNT4 or B3GNT8 or B3GNT2 or B3GNT7 or QTGAL
   MetaNetX MNXR95517

20. Galactose/N-acetylglucosamine 6-O-sulfotransferase, Golgi apparatus
   Keratan sulfate II biosynthesis, precursor 8 + 3'-Phosphoadenylyl sulfate => H+ + Keratan sulfate II biosynthesis, precursor 9 + Adenosine 3',5'-bisphosphate  (golgi apparatus)
   Genes: CHST5 or CHST2 or CHST5 or CHST4 or CHST6
   MetaNetX MNXR104201

21. Beta-N-acetylglucosaminylglycopeptide beta-1,4-galactosyltransferase, Golgi
   Keratan sulfate II biosynthesis, precursor 9 + UDPgalactose => H+ + Keratan sulfate II biosynthesis, precursor 10 + UDP  (golgi apparatus)
   Genes: B4GALT5 or B4GALT1 or B4GALT2 or B4GALT2 or B4GALT3
   MetaNetX MNXR99817

22. Galactose/N-acetylglucosamine 6-O-sulfotransferase, Golgi apparatus
   Keratan sulfate II biosynthesis, precursor 10 + 3'-Phosphoadenylyl sulfate => H+ + Keratan sulfate II (core 2-linked) + Adenosine 3',5'-bisphosphate  (golgi apparatus)
   Genes: CHST1 or CHST3
   MetaNetX MNXR104202

Subsystem: Keratan sulfate synthesis